Pathway figure: Highlights of tumor metabolism
Paper: Diverse Stakeholders of Tumor Metabolism: An Appraisal of the Emerging Approach of Multifaceted Metabolic Targeting by 3-Bromopyruvate. Saveg Yadav, et al. Front Pharmacol. 2019;10:728. PMC6620530, Figure 2
Candidate Homo sapiens genes, from OCR of the figure and alias matching: LDLR, MYC, GAPDH, PDC, TYMS, ACSS2, DHFR, GLS, FASN, HMGCR, HK2

Caption: Highlights of tumor metabolism. The diagram depicts metabolic reprogramming in tumor cells with overexpression of transporters meant for nutrient uptake, pH regulation, and receptors for cytokines, hormones, and other ligands. Internal components include prominent metabolic pathways of bioenergetics and biosynthetic machinery, including carbohydrate and fatty acid metabolism, integration of metabolic networking for efficient utilization of substrates like glucose, fructose, lactate, acetate, amino acids, and precursor of membrane components. Signal transduction events indicate a crucial role of PI3K, HIF-1α, AKT, Ras, Myc, and mTOR downstream to receptor–ligand ligation with promoting consequences on metabolic pathways. The exterior of the membrane depicts a manifestation of the Warburg effect and modulation of the TME. Altered mitochondrial functions and its correlation to lipid metabolism, ROS generation, and glutamine assimilation are also depicted. The overall effect of such cross-talk of metabolic pathways resulted in the promotion of neoplastic cell survival. The diagram also indicates the metabolism-dependent regulation of gene expression. Carbohydrate metabolism is indicated by the golden color; cell signaling is indicated by the red color; alternative fuels and their cytoplasmic fates are indicated by the teal color; pH regulators are depicted by the orange color; choline metabolism is shown in purple color; enzymes of fatty acid and cholesterol synthesis are indicated by the yellow color; pink color represents folic acid metabolism; kynurenine and tryptophan pathways are depicted by the black and white boxes; amino acid transporters are shown in black; and major phenomena are indicated in boxes of gray color. Abbreviations: αKG, α-ketoglutarate; 3PG, 3phosphoglycerate; ACC, acetyl-CoA carboxylase; ACSS2, acyl-coenzyme A synthetase short-chain family member 2; ACOT12, acyl-CoA thioesterase 12; SLC1A5, neutral amino acid transporter B(0)/solute carrier family 1 member 5; CK, choline kinase; CHT, choline transporter; FASN, fatty acid synthase; GAPDH, glyceraldehyde-3phosphate dehydrogenase; DHF, dihydrofolic acid; DHFR, dihydrofolate reductase; GLUD1, glutamate dehydrogenase 1; GLS, glutaminase; GLUT, glucose transporter; G3P, glucose-3-phosphate; HIF, hypoxia inducible factor; HK2, hexokinase 2; HMG-CoA, 3-hydroxy-3–methyl-glutaryl coenzyme A; HMGCR, HMG-CoA reductase; HSP-70, 70-kilodalton heat shock protein; IDO, indoleamine 2,3-dioxygenase; Kyn, kynurenine; LDH, lactate dehydrogenase; MCT, monocarboxylate transporter; mTOR, mechanistic target of rapamycin; PDC, pyruvate dehydrogenase complex; NHE1, Na+/H+ exchanger 1; PDK, pyruvate dehydrogenase kinase; PI3K, phosphoinositide 3-kinase; PFK, phosphofructokinase; PPP, pentose phosphate pathway; R5P, ribose-5phosphate; ROS, reactive oxygen species; Treg, regulatory T cells; RTK, receptor tyrosine kinase; THF, tetrahydrofolic acid; TYMS, thymidylate synthetase; (S)MCT, sodium-coupled monocarboxylate transporter; SDH, succinate dehydrogenase; SREBP, sterol regulatory element-binding protein.
